GR 159897
Mus musculus, Comparative Toxicogenomics Database, MeSH C092990

Interactions in context:
- [2,4-dinitrobenzenesulfonic acid co-treated with GR 159897] results in increased expression of DLC1 mRNA (PMID 30116771)
- [2,4-dinitrobenzenesulfonic acid co-treated with GR 159897] results in increased expression of FHL2 mRNA (PMID 30116771)
- GR 159897 inhibits the reaction [2,4-dinitrobenzenesulfonic acid results in increased expression of GFAP mRNA] (PMID 30116771)
- GJA1 gene mutant form results in increased susceptibility to GR 159897 (PMID 30116771)
- [2,4-dinitrobenzenesulfonic acid co-treated with GR 159897] results in increased expression of ITPK1 mRNA (PMID 30116771)
- [2,4-dinitrobenzenesulfonic acid co-treated with GR 159897] results in increased expression of KALRN mRNA (PMID 30116771)
- [2,4-dinitrobenzenesulfonic acid co-treated with GR 159897] results in increased expression of KCNB2 mRNA (PMID 30116771)
- [2,4-dinitrobenzenesulfonic acid co-treated with GR 159897] results in increased expression of NT5E mRNA (PMID 30116771)
- [2,4-dinitrobenzenesulfonic acid co-treated with GR 159897] results in increased expression of PDE4D mRNA (PMID 30116771)
- [2,4-dinitrobenzenesulfonic acid co-treated with GR 159897] results in increased expression of PTGER4 mRNA (PMID 30116771)
- GR 159897 inhibits the reaction [2,4-dinitrobenzenesulfonic acid results in increased expression of TAC1 mRNA] (PMID 30116771)
- [2,4-dinitrobenzenesulfonic acid co-treated with GR 159897] results in decreased expression of TACR2 mRNA (PMID 30116771)
- [2,4-dinitrobenzenesulfonic acid co-treated with GR 159897] results in increased expression of TAF1B mRNA (PMID 30116771)
- [2,4-dinitrobenzenesulfonic acid co-treated with GR 159897] results in increased expression of VTI1A mRNA (PMID 30116771)

Effects on cell and tissue processes:
- GR 159897 inhibits the reaction [2,4-dinitrobenzenesulfonic acid results in increased glial cell activation], in Colon, Enteric Nervous System, Neuroglia (PMID 30116771)
- GR 159897 inhibits the reaction [2,4-dinitrobenzenesulfonic acid results in increased positive regulation of colon smooth muscle contraction], in Colon, Muscle, Smooth (PMID 30116771)
- GJA1 gene mutant form promotes the reaction [GR 159897 inhibits the reaction [TAC1 protein modified form results in increased positive regulation of cytosolic calcium ion concentration]], in Myenteric Plexus, Neuroglia (PMID 30116771)
- GR 159897 inhibits the reaction [TAC1 protein modified form results in increased positive regulation of cytosolic calcium ion concentration], in Myenteric Plexus, Neuroglia (PMID 30116771)
- [GJA1 gene mutant form results in increased susceptibility to GR 159897] inhibits the reaction [TAC1 protein modified form results in increased positive regulation of neuron death], in Myenteric Plexus, Neurons (PMID 30116771)
- GR 159897 inhibits the reaction [2,4-dinitrobenzenesulfonic acid results in increased positive regulation of neuron death], in Colon, Enteric Nervous System, Neurons (PMID 30116771)
- GR 159897 inhibits the reaction [TAC1 protein modified form results in increased positive regulation of neuron death], in Myenteric Plexus, Neurons (PMID 30116771)
